# UDP-alpha-D-galactose:N-acetyl-alpha-D-glucosaminyl-diphospho-ditrans,octacis-undecaprenol beta-1,4-galactosyltransferase
KEGG reaction R10433

Equation
UDP-alpha-D-galactose + N-Acetyl-D-glucosaminyldiphosphoundecaprenol <=> UDP + beta-D-Gal-(1->4)-alpha-D-GlcNAc-diphospho-ditrans,octacis-undecaprenol

Compounds
UDP (C00015, C9H14N2O12P2)
UDP-alpha-D-galactose (C00052, C15H24N2O17P2)
N-Acetyl-D-glucosaminyldiphosphoundecaprenol (C01289, C63H105NO12P2)
beta-D-Gal-(1->4)-alpha-D-GlcNAc-diphospho-ditrans,octacis-undecaprenol (C20618, C69H115NO17P2)

Substrate-product pairs
UDP / UDP-alpha-D-galactose (RC00005)
N-Acetyl-D-glucosaminyldiphosphoundecaprenol / beta-D-Gal-(1->4)-alpha-D-GlcNAc-diphospho-ditrans,octacis-undecaprenol (RC00049)

Enzymes
UDP-Gal:alpha-D-GlcNAc-diphosphoundecaprenol beta-1,4-galactosyltransferase (EC 2.4.1.304)

Cross-references
RHEA: 36754
